# S-adenosyl-L-methionine:ajmaline N-methyltransferase
KEGG reaction R13356

[Equation]
S-Adenosyl-L-methionine + Ajmaline <=> S-Adenosyl-L-homocysteine + 4-Methylajmaline

[Compounds]
S-Adenosyl-L-methionine (C00019, C15H22N6O5S)
S-Adenosyl-L-homocysteine (C00021, C14H20N6O5S)
Ajmaline (C06542, C20H26N2O2)
4-Methylajmaline (C22945, C21H29N2O2)

[Pathways]
Indole alkaloid biosynthesis (map00901)
Metabolic pathways (map01100)
Biosynthesis of secondary metabolites (map01110)

[Enzymes]
ajmaline N-methyltransferase (EC 2.1.1.393)

[Orthologs]
ajmaline N-methyltransferase (ANMT, K27844)
